Multi-omics analysis the differences of VOCs terpenoid synthesis pathway in maintaining obligate mutualism between Ficus hirta Vahl and its pollinators
Multi-omics analysis the differences of VOCs terpenoid synthesis pathway in maintaining obligate mutualism between Ficus hirta Vahl and its pollinators. Songle Fan, et al. Front Plant Sci. 2022;13:1006291. PMC9707799, F6

Expression profiles of genes and proteins involved in the terpenoid synthesis pathway of F hirta. (A) Expression levels for genes in A- and B-phase of F hirta bracts were shown by heatmap according to log2 (FPKM). (B) Expression levels for proteins in A- and B-phase of F hirta bracts were shown by heatmap according to log10 (Protein Abundance). CuA and CuB represent A phase and B phase of F hirta bracts, respectively.

Candidate Homo sapiens genes, from OCR of the figure and alias matching: GGPS1, ACAT2, GPS1, ARL2
